Sterols are 12-hydroxylated by CYP8B1

Organism: Homo sapiens
Source: Reactome R-HSA-211994; GO: sterol metabolic process (GO:0016125)

Cytochrome P450 8B1 (CYP8B1, sterol 12-alpha- hydroxylase) has a broad substrate specificity including a number of 7-alpha- hydroxylated C27 steroids. It is also involved in bile acid synthesis and is responsible for the balance between the formation of cholic acid and chenodeoxycholic acid (Gafvels et al. 1999).
PMID: 10051404

Parent pathway: Endogenous sterols

Steps (the source gives no order):

1. CYP8B1 12-hydroxylates 4CHOL7aOLONE
Equation: NADPH [cytosol] + 4CHOL7aOLONE [endoplasmic reticulum membrane] + O2 [cytosol] + H+ [cytosol] -> 4CHOL7a,12aDONE [endoplasmic reticulum membrane] + H2O [cytosol] + NADP+ [cytosol]
Enzyme or catalyst: CYP8B1 [endoplasmic reticulum membrane], sterol 12-alpha-hydroxylase activity (EC 1.14.14.139)
Sterol 12alpha hydroxylase (CYP8B1), an enzyme associated with the endoplasmic reticulum membrane, catalyses the 12-alpha-hydroxylation of 7-Alpha-hydroxycholest-4-en-3-one (4CHOL7aOLONE) to 7-alpha,12-alpha-dihydroxycholest-4-en-3-one (4CHOL7a,12aDONE). The human gene has been cloned (Gafvels et al. 1999) and encodes an enzyme with CYP8B1 activity when overexpressed in cultured cells, in agreement with the enzymatic properties of its well-characterised rabbit homolog (Ishida et al. 1992).
Where:
  4CHOL7aOLONE = 7alpha-hydroxycholest-4-en-3-one
  4CHOL7a,12aDONE = 7alpha,12alpha-dihydroxycholest-4-en-3-one
PMID: 10051404, 1400444
Follows, from another pathway: 7alpha-hydroxycholesterol is oxidized and isomerized to 4-cholesten-7alpha-ol-3-one (in Synthesis of bile acids and bile salts via 7alpha-hydroxycholesterol)
Leads on, in another pathway, to: 4-cholesten-7alpha, 12alpha-diol-3-one is reduced to 5beta-cholesten-7alpha, 12alpha-diol-3-one (in Synthesis of bile acids and bile salts via 7alpha-hydroxycholesterol)

2. CYP8B1 12-hydroxylates 4CHOL7a,24(S)DIOL
Equation: NADPH [cytosol] + 4CHOL7a,24(S)DONE [endoplasmic reticulum membrane] + O2 [cytosol] + H+ [cytosol] -> 4CHOL7a,12a,24(S)TONE [endoplasmic reticulum membrane] + H2O [cytosol] + NADP+ [cytosol]
Enzyme or catalyst: CYP8B1 [endoplasmic reticulum membrane], sterol 12-alpha-hydroxylase activity (EC 1.14.14.139)
Sterol 12alpha hydroxylase (CYP8B1) catalyses the 12-alpha-hydroxylation of 4-cholesten-7alpha,24(S)-diol-3-one (4CHOL7a,24(S)DONE) to 4-cholesten-7-alpha,12-alpha,24(S)-triol-3-one (4CHOL7a,12a,24(S)TONE). While the human gene has been cloned (Gafvels et al. 1999), its protein product has not been characterised, and the enzymatic properties of human CYP8B1 protein are inferred from those of its well-characterised rabbit homolog (Ishida et al. 1992).
These papers support Reaction:192157 "CYP8B1 12-hydroxylates 4CHOL7aOLONE" but not this one, so this reaction has been set to _doRelease = false.
Where:
  4CHOL7a,24(S)DONE = (24S)-7alpha,24-dihydroxycholest-4-en-3-one
  4CHOL7a,12a,24(S)TONE = (24S)-7alpha,12alpha,24-trihydroxycholest-4-en-3-one
PMID: 10051404, 1400444
Follows, from another pathway: Cholest-5-ene-3beta,7alpha,24(S)-triol + NAD+ => 4-cholesten-7alpha,24(S)-diol-3-one + NADH + H+ (in Synthesis of bile acids and bile salts via 24-hydroxycholesterol)
Leads on, in another pathway, to: 4-cholesten-7alpha,12alpha,24(S)-triol-3-one is reduced to 5beta-cholestan-7alpha,12alpha,24(S)-triol-3-one (in Synthesis of bile acids and bile salts via 24-hydroxycholesterol)

3. CYP8B1 12-hydroxylates 4CHOL7a,27DONE
Equation: NADPH [cytosol] + O2 [cytosol] + 4CHOL7a,27DONE [endoplasmic reticulum membrane] + H+ [cytosol] -> 4CHOL7a,12a,27TONE [endoplasmic reticulum membrane] + H2O [cytosol] + NADP+ [cytosol]
Enzyme or catalyst: CYP8B1 [endoplasmic reticulum membrane], sterol 12-alpha-hydroxylase activity (EC 1.14.14.139)
Sterol 12alpha hydroxylase (CYP8B1), associated with the endoplasmic reticulum membrane, catalyses the 12-alpha-hydroxylation of 4-Cholesten-7alpha,27-diol-3-one (4CHOL7a,27DONE) to 4-Cholesten-7alpha,12alpha,27-triol-3-one. While the human gene has been cloned (Gafvels et al. 1999), its protein product has not been characterised, and the enzymatic properties of human CYP8B1 protein are inferred from those of its well-characterised rabbit homolog (Ishida et al. 1992).
These papers support Reaction:192157 "CYP8B1 12-hydroxylates 4CHOL7aOLONE" but not this one, so this reaction has been set to _doRelease = false.
Where:
  4CHOL7a,27DONE = 7alpha,26-dihydroxycholest-4-en-3-one
  4CHOL7a,12a,27TONE = 7alpha,12alpha,26-trihydroxycholest-4-en-3-one
PMID: 10051404, 1400444
Follows, from another pathway: Cholest-5-ene-3beta,7alpha,27-triol + NAD+ => 4-cholesten-7alpha,27-diol-3-one +NADH + H+ (in Synthesis of bile acids and bile salts via 27-hydroxycholesterol)
Leads on, in another pathway, to: 4-cholesten-7alpha,12alpha,27-triol-3-one is reduced to 5beta-cholestan-7alpha,12alpha,27-triol-3-one (in Synthesis of bile acids and bile salts via 27-hydroxycholesterol)

Genes (1): CYP8B1